Organisms with evidence: Nicotiana sylvestris, Nicotiana tabacum, Cistus creticus
Source: MetaCyc
The source copy stores no step order; order and directions below are inferred from shared metabolites.

Reaction steps:
1. geranylgeranyl diphosphate + H2O => α-cembratriene-ol + diphosphate (EC 4.2.3.-)
   enzyme: α-cembratriene-ol synthase [Nicotiana sylvestris], encoded by CBTS-2a (D9J0D3), CBTS-3 (D9J0D5), CBTS-2b (D9J0D4)
   enzyme: α-cembratriene-ol synthase [Nicotiana tabacum], encoded by CYC-1 (Q941H1)
2. α-cembratriene-ol + oxygen + NAD(P)H + H+ => α-cembratriene-4,6-diol + H2O + NAD(P)+ (EC 1.14.13.-)
   enzyme: α-cembratriene-ol 6-hydroxylase [Nicotiana tabacum], encoded by CYP71D16 (Q9SWE3)
3. geranylgeranyl diphosphate + H2O => β-cembratriene-ol + diphosphate (EC 4.2.3.-)
   enzyme: β-cembratriene-ol synthase [Nicotiana sylvestris], encoded by CBTS-3 (D9J0D5), CBTS-2a (D9J0D3), CBTS-2b (D9J0D4)
   enzyme: β-cembratriene-ol synthase [Nicotiana tabacum], encoded by CYC-1 (Q941H1)
4. β-cembratriene-ol + oxygen + NAD(P)H + H+ => β-cembratriene-4,6-diol + H2O + NAD(P)+ (EC 1.14.13.-)
   enzyme: β- cembratriene-ol 6-hydroxylase [Nicotiana tabacum], encoded by CYP71D16 (Q9SWE3)
5. geranylgeranyl diphosphate + H2O => (13E)-8α-hydroxylabd-13-en-15-yl diphosphate (EC 4.2.1.133)
   enzyme: copal-8-ol diphosphate synthase, gene not recorded
   enzyme: copal-8-ol diphosphate synthase [Nicotiana tabacum], encoded by CPS2 (G3CCC0); activated by Mg2+
   enzyme: copal-8-ol diphosphate synthase [Cistus creticus], encoded by CLS
6. (13E)-8α-hydroxylabd-13-en-15-yl diphosphate => cis-abienol + diphosphate (EC 4.2.3.140)
   enzyme: cis-abienol synthase [Nicotiana tabacum], encoded by ABS (G3CCC1); activated by Mg2+
7. (13E)-8α-hydroxylabd-13-en-15-yl diphosphate + H2O => (13E)-labdene-8alpha,15-diol + diphosphate (EC 4.2.3.-)
   enzyme: labdenediol synthase, gene not recorded (protein labdane diterpene synthase); activated by Mg2+; inhibited by EDTA
   follows step 5
8. (13E)-8α-hydroxylabd-13-en-15-yl diphosphate + H2O => sclareol + diphosphate (EC 4.2.3.141)
   enzyme: sclareol synthase, gene not recorded (protein labdane diterpene synthase); activated by Mg2+; inhibited by EDTA
   follows step 5

Genes (8): CBTS-2a, CBTS-3, CYC-1, CBTS-2b, CYP71D16, CPS2, CLS, ABS

The pathway described above is: superpathway of glandular trichomes produced diterpenoids (tobacco)

Identifier: PWY18C3-14
Pathway class: Diterpenoid Biosynthesis
Sub-pathways: labdenediol and sclareol biosynthesis; cis-abienol biosynthesis; cembratrienediol biosynthesis
Linked pathways: geranylgeranyl diphosphate -> geranylgeranyl diphosphate biosynthesis
Expected taxonomic range: Solanaceae
Expected taxonomic range: Solanaceae
